Organism: Homo sapiens

Complexes listed under this subunit:
- [this subunit] x2 [PDB; PDB:6koj, PDB:4ikb, PDB:6koi]

Subunit: SNX11